Antagonizing integrin beta3 increases immune suppression in cancer
Antagonizing integrin beta3 increases immune suppression in cancer. Xinming Su, et al. Cancer Res. ;76(12):3484-3495. PMC4944657, F6

(A) A negative feedback loop, in which integrin beta3 expression is induced in M2 macrophages by STAT6 activation, but integrin beta3 signaling suppresses STAT6 and promotes STAT1 activation. (B) In the tumor microenvironment, integrin beta3 signaling is a negative regulator of M2 TAM function. Blocking integrin beta3 signaling enhances tumor-promoting function in M2 TAMs.

Text mining of the figure suggests these Homo sapiens genes: TAM, IL4R, TLR4, SYK, STAT1, STAT6
